Ortholog: membrane protein YdfJ
KEGG ortholog K11625
Symbol: ydfJ

[Pathways]
Two-component system (map02020)

[Genes in model organisms]
Bacillus subtilis subsp. subtilis 168: ydfJ

[Cross-references]
COG: COG2409

[References]
Serizawa M and Sekiguchi J. The Bacillus subtilis YdfHI two-component system regulates the transcription of ydfJ, a member of the RND superfamily. Microbiology 151:1769-78 (2005) PMID:15941986 [Bacillus]
